Reaction: 1-(5Z,8Z,11Z,14Z,17Z)-Eicosapentaenoyl-sn-glycerol-3-phosphate (MNXM1091660) + (5Z,8Z,11Z,14Z,17Z)-eicosapentaenoyl-CoA (MNXM1105681) = 1-5,8,11,14,17-eicosapentaenoyl-2-5,8,11,14,17-eicosapentaenoyl-sn-glycerol-3-phosphate (MNXM1093571) + CoA (MNXM727276)
Not balanced or not checked.

The same reaction in each source database:
- BiGG: Coenzyme A + 1-5,8,11,14,17-eicosapentaenoyl-2-5,8,11,14,17-eicosapentaenoyl-sn-glycerol-3-phosphate = Timnodonyl coenzyme A + 1-(5Z,8Z,11Z,14Z,17Z)-Eicosapentaenoyl-sn-glycerol-3-phosphate

Names: 1-5,8,11,14,17-Icosapentaenoyl-sn-glycerol-3-phosphate O-acyltransferase (C20:5(5Z,8Z,11Z,14Z,17Z)) (CoA Substrate)

Source identifiers: BiGG AGPATCOA_EPA_EPA_c
MetaNetX MNXR154465
